Regulon: NadQ regulon
Species: Mesorhizobium loti MAFF303099
Database: RegPrecise 3
Biological process: NAD biosynthesis
Regulator family: NadQ
Regulator locus tag: mll9106, mll5836
Regulog: NadQ - Rhizobiales
Regulator type: Transcription factor
Regulation mode: repressor
Size: 6 genes in 2 operons
Method: comparative genomics reconstruction; positions are relative to the first gene's start codon

Regulated operons:
- nadA1-nadB1-nadC1. Sites: TTATAGTCACAACGATTATAT at -58 (score 5.2); TTATAATCAGATGGACTATAA at -32 (score 5.3). Genes: nadA1 (mll5835): Quinolinate synthetase (EC 4.1.99.-); nadB1 (mll5834): L-aspartate oxidase (EC 1.4.3.16); nadC1 (mll5833): Quinolinate phosphoribosyltransferase [decarboxylating] (EC 2.4.2.19).
- nadA2-nadB2-nadC2. Sites: TTATAGTCACAAAGATTATAA at -58 (score 5.3); TTATAATCGTATAGACTATAA at -32 (score 5.1). Genes: nadA2 (mll9104): Quinolinate synthetase (EC 4.1.99.-); nadB2 (mll9103): L-aspartate oxidase (EC 1.4.3.16); nadC2 (mll9102): Quinolinate phosphoribosyltransferase [decarboxylating] (EC 2.4.2.19).
